Suppression, IL-2 and IL-4 production
Key event 1202, AOP-Wiki

Level of organisation: Cellular
Organ: immune system
Component: process interleukin-2 production (GO:0032623), object interleukin-2 (PR:000001379), action decreased
Component: process interleukin-4 production (GO:0032633), object interleukin-4 (PR:000001391), action decreased
Upstream events: Reduction, NFAT/AP-1 complex formation
Downstream events: Impairment, T-cell dependent antibody response
Taxa (evidence): Homo sapiens (high), Mus musculus (high), cynomolgus monkey (high)
Life stages: All life stages (high)
Sex: Unspecific (high)

Part of:
- Inhibition of Calcineurin Activity Leading to Impaired T-Cell Dependent Antibody Response (AOP 154, as key event)

How it works:
Production of T cell cytokines including Interleukin (IL)-2 and IL-4 is regulated by nuclear factor of activated T cells (NFAT)/ activator protein-1 (AP-1) complexes. Activated NFAT/AP-1 complex that bind at the site of the IL-2 and IL-4 promoters, thereby induces transcription of IL-2 and IL-4 (Jain et al. 1993). For IL-2, NFAT proteins are necessary for IL-2 gene expression and cooperation of NFAT with AP-1 is required for IL-2 gene transcription. For IL-4, At least five different NFAT sites have been described in the IL-4 promoter with at least three of them being composite sites binding NFAT and AP-1 (Macián et al. 2001).
IL-2 binds to IL-2 receptor (IL-2R) and acts on T cells. CD25 is one of IL-2R. Basiliximab (Simulect) is known as anti-CD25 antibody. Basiliximab binds to IL-2R and blocks IL-2 signaling. Clinical transplantation study of basiliximab reveals decreases in rejections. On the other hand, basiliximab inhibits the activation of antigen specific T cells (Novartis Pharma 2016).
Calcineurin inhibitors (CNIs) such as FK506 and cyclosporin A (CsA) hinder the formation of the functional NFAT/AP-1 complexes by interfering with NFAT nuclear localization (Flanagan et al. 1991). Reduced binding of NFAT/AP-1 complexes at the promoter site of the IL-2 gene lowers the transcription of the mRNA of IL-2 and the following cytokine production.
Transcription of IL-4 is also inhibited by CNIs in the same manner as IL-2 (Dumont et al. 1998).
In CD3/ phorbol 12-myristate-13-acetate (PMA)-activated human T cells, FK506 suppressed production of IL-2, IL-4, and Interferon (IFN)-γ at the concentrations of 1.2 to 12.5 nM after 22 to 24 hours culture as well as inhibited expression of IL-2, IL-4, and IFN-γ mRNA at 10 nM (Dumont et al. 1998).
Treatment with CsA completely eliminated detectable IL-2 release from 3A9 T cells co-cultured with antigen-bearing Ch27 B cells with an IC25 and IC50 for IL-2 production of 1.19 nM and 1.99 nM. Treatment with other immunosuppressant compounds (dexamethasone, azathioprine, methotrexate, benzo(a)pyrene and urethane) also resulted in decreased IL-2 release from stimulated 3A9 T cells at non-cytotoxic concentrations. Urethane, a weakly immunosuppressive chemical, was least potent in the assay, with an IC25 and IC50 for IL-2 secretion of 4.24 mM and 13.26 mM (D.M. Lehmann. et al. 2018).
In male CD-1 mice, chronic psychosocial stress (types of social outcome occurred: residents becoming subordinates) reduced IL-2 release in response to keyhole limpet hemocyanine (KLH) (Alessandro, B. et al. 2003).
In female B6C3F1 mice, 1,2:5,6-dibenzanthracene exposure reduced production of IL-2 in spleen cell culture supernatants after in vitro stimulation with Concanavalin A or lipopolysaccharide (Donna, C. et al. 2010).
Treatment with CsA at 50 mg/kg BID via oral gavage or 2C1.1 (a fully human anti-ORAI1 monoclonal antibody) at 25 mg/kg single IV resulted in reduction of IL-2, IL-4, IL-5, and IL-17 cytokine production from PMA/ionomycin stimulation of whole blood in the cynomolgus monkey (Kevin, G. et al. 2014).
CNIs is considered to increase carcinogenicity through the suppression of IL-2 and IL-4 production.
- Renal transplant patients on immunosuppressive therapy were found to develop cancer within 10 years after surgery (Luster, M.I. et al. 1993).
In experimental animal studies, carcinogenicity of FK506 was reported as follows.
- In mice subjected to topical application testing, in which 100 μL of FK506 ointment was applied once daily for two years to roughly 40% of the total body area, an increased incidence of lymphoma was found in mice of the 0.1% ointment group showing high blood concentrations of the drug (Maruho Co., Ltd 2014).
- In hairless albino mice, virtually all of which developed skin tumors after a 40-week exposure to ultraviolet light, application of a 1% FK506 ointment reduced the time to outbreak of the skin tumors. (Maruho Co., Ltd 2014).

How it is measured or detected:
Quantitation of cytokine content was done on appropriately diluted samples, run in duplicate, using Sandwich Enzyme-Linked ImmunoSorbent Assay (ELISA) kits to test matched Antibody pairs with biotin-horseradish peroxidase-streptavidin detection and 3,3',5,5'-tetramethylbenzidine substrate. ELISA plates were scanned in a Molecular Devices UVmax plate reader (Menlo Park, CA), using SOFT max software (Molecular Devices) (Dumont et al. 1998).
Ex vivo whole blood stimulated cytokine (IL-2, IL-4, IL-5, and IL-17) production assay in the supernatants were determined using an electrochemiluminescent immunoassay from Meso Scale Discovery (MSD; Gaithersburg, MD) (Kevin, G. et al. 2014).
Total RNA was extracted using RNeasy mini kit (Qiagen, Chatsworth, CA) and quantitated by absorbance at 260 nm. Cytokine mRNAs were detected using a RiboQuant MultiProbe RPA system (PharMingen, San Diego, CA). Riboprobes were 32P-labeled and hybridized overnight with 10 to 30 mg of the RNA samples. The hybridized RNA was treated with RNase and purified according to the RiboQuant protocol. The samples were then electrophoresed in 6% polyacrylamide-Tris-borate-EDTA-urea gels using the Seqi -Gen GT Nucleic Acid Electrophoresis Cell (Bio-Rad, Hercules, CA), or minigels (Novex, San Diego, CA). The gels were dried, exposed and quantitated in a PhosphorImager (Molecular Dynamics, Sunnyvale, CA) using the ImageQuant software (Dumont et al. 1998).

Taxonomic applicability:
CNIs suppress production of IL-2, IL-3, IL-4, IL-5, IFN-γ, Granulocyte Macrophage colony-stimulating Factor (GM-CSF), and other cytokines, as induced by CD2/CD3 or CD3/CD26 stimulation, in human peripheral blood mononuclear cells (PBMC) (Sakuma et al. 2001a). Also, CNIs (FK506 and CsA) suppress production of IL-2, IL-3, IL-4, IL-5, IL-6, IL-10, Tumor Necrosis Factor-α, IFN-γ, and GM-CSF, as induced by CD3/PMA stimulation, in human PBMC (Dumont et al. 1998).
CNIs (FK506 and CsA) exhibit suppression of IL-2 production induced from mixed lymphocyte reactions in mice and humans (Kino, T et al. 1987a).
Treatment with CsA or 2C1.1 resulted in reduction of IL-2, IL-4, IL-5, and IL-17 cytokine production from PMA/ionomycin stimulation of whole blood in the cynomolgus monkey (Kevin, G. et al. 2014).
These facts indicate that Calcineurin-NFAT system-mediated suppression of cytokines is commonly found in humans, monkey and mice.

References:
- Dumont, F.J., Staruch, M.J., Fischer, P., DaSilva, C. and Camacho, R. (1998). Inhibition of T cell activation by pharmacologic disruption of the MEK1/ERK MAP kinase or calcineurin signaling pathways results in differential modulation of cytokine production. Journal of immunology 160 (6): 2579-89.
- Flanagan, W.M., Corthésy, B., Bram, R.J. and Crabtree, G.R. (1991). Nuclear association of a T-cell transcription factor blocked by FK-506 and cyclosporin A. Nature 352 (6338): 803-7.
- Jain, J., McCaffrey, P. G., Valge-Archer, V. E. and Rao, A. (1992). Nuclear factor of activated T cells contains Fos and Jun. Nature. 356(6372): 801-804.
- Jain, J., Miner, Z. and Rao, A. (1993). Analysis of the preexisting and nuclear forms of nuclear factor of activated T cells. Journal of immunology. 151(2): 837-848.
- Kino, T., Hatanaka, H., Miyata, S., Inamura, N., Nishiyama, M., Yajima, T., Goto, T., Okuhara, M., Kohsaka, M. and Aoki, H. (1987a). FK-506, a novel immunosuppressant isolated from a Streptomyces. II. Immunosuppressive effect of FK-506 in vitro. Journal of antibiotics. 40(9): 1256-1265.
- Macián, F., López-Rodríguez, C. and Rao, A. (2001). Partners in transcription: NFAT and AP-1. Oncogene. 20(19): 2476-89.
- Novartis Pharma K.K. (2016). Drug interview form Simulect i.v. injection 20 mg. 10th edition.
- Sakuma, S., Higashi, Y., Sato, N., Sasakawa, T., Sengoku, T., Ohkubo, Y., Amaya, T., and Goto, T. (2001a). Tacrolimus suppressed the production of cytokines involved in atopic dermatitis by direct stimulation of human PBMC system. (Comparison with steroids). International Immunopharmacology 1(6): 1219-26.
- Schreiber, SL., and Crabtree, GR. (1992). The mechanism of action of cyclosporin A and FK506. Immunology Today 13(4): 136-42.
- Luster, M.I., and Rosenthal, G.J. (1993). Environmental Health Perspectives. 100: 219-36.
- Maruho Co.,Ltd. (2014) Drug interview form Protopic ointment 0.1% Revised 16th edition.
- Alessandro B, Paola S, Alberto E. Paneraic, Tiziana P,Paola Palanzaa and Stefano P(2003). Chronic psychosocial stress-induced down-regulation of immunity depends upon individual factors Journal of Neuroimmunology 141: 58–64
- Donna C. S, Matthew J. S and Kimber L. W Jr. (2010) Systemic immunosuppression following a single pharyngeal aspiration of 1,2:5,6-dibenzanthracene in female B6C3F1 mice, Journal of Immunotoxicology, 7:3, 219-231
- Kevin G, Hossein S, Raju S, Valerie A, Anna K, Ming Z, Fen-Fen L, Hung Q. N, Lei Z, John K. S, Min W and Helen J. M(2015) Inhibition of CRAC with a human anti-ORAI1 monoclonal antibody inhibits T-cell-derived cytokine production but fails to inhibit a T-cell-dependent antibody response in the cynomolgus monkey, Journal of Immunotoxicology, 12:2, 164-173,
- D.M. Lehmann, W.C. Williams.(2018) Development and Utilization of a Unique In Vitro Antigen Presentation Co-culture Model for Detection of Immunomodulating Substances. Toxicol In Vitro.53: 20–28.